Organism: Streptococcus pneumoniae serotype 2 (strain D39 / NCTC 7466)

Sub-pathway: L-threonine from L-aspartate
Step 4 of 5: Homoserine kinase, gene thrB (SPD_1194), UniProt Q04JY7, EC 2.7.1.39
  L-homoserine + ATP = O-phospho-L-homoserine + ADP + H(+) [RHEA:13985]
  Location: Cytoplasm
  Function: Catalyzes the ATP-dependent phosphorylation of L-homoserine to L-homoserine phosphate.
  Evidence for the pathway: by sequence model

Pathway: L-threonine biosynthesis (amino-acid biosynthesis) in Streptococcus pneumoniae serotype 2 (strain D39 / NCTC 7466).
